Epigenetically upregulated WIPF1 plays a major role in BRAF V600E-promoted papillary thyroid cancer aggressiveness
Epigenetically upregulated WIPF1 plays a major role in BRAF V600E-promoted papillary thyroid cancer aggressiveness. Tao Zhang, et al. Oncotarget. 2017 Jan 3;8(1):900-914. PMC5352205, Figure 8

The BRAF V600E/MAP kinase pathway signaling causes hypomethylation of the WIPF1 promoter, resulting in over-expression of WIPF1, which in turn promoted thyroid cancer cell migration and invasion and tumor growth, leading to the development of aggressive thyroid cancer. Upregulation of the tumor-promoting molecule MMP9 and down-regulation of tumor suppressor molecule E-cadherin by WIPF1 are involved in this process. This represented a novel mechanism in the widely known BRAF V600E-associagted aggressiveness of thyroid cancer.

Automatic matches of the figure's words to Homo sapiens gene names (unchecked): BRAF, MMP9, CDH1
